superpathway of menaquinol-12 biosynthesis

11 reactions in ModelSEED biochemistry, ordered through shared intermediates.

1. trans-undecaprenyltranstransferase (rxn25384): 9 Isopentenyldiphosphate + Farnesyldiphosphate => 9 PPi + all-trans-dodecaprenyl diphosphate. EC 2.5.1.-
2. RXN-9360.c (rxn21348): H+ + 1-4-Dihydroxy-2-naphthoate + all-trans-dodecaprenyl diphosphate => CO2 + PPi + demethylmenaquinol-12. EC 2.5.1.74
3. RXN-9363.c (rxn25520): S-Adenosyl-L-methionine + demethylmenaquinol-12 <=> S-Adenosyl-homocysteine + H+ + MKH2-12. EC 2.1.1.163
4. unnamed reaction (rxn45134): (nothing) => Chorismate. EC 5.4.4.2
5. chorismate hydroxymutase (rxn01258): Chorismate <=> Isochorismate. EC 5.4.4.2, 5.4.99.6; dG'0 0.2 +/- 0.1 kcal/mol (openTECR)
6. 2-succinyl-5-enolpyruvyl-6-hydroxy-3-cyclohexene-1-carboxylate synthase (rxn11702): 2-Oxoglutarate + H+ + Isochorismate <=> CO2 + 2-Succinyl-5-enolpyruvyl-6-hydroxy-3-cyclohexene-1-carboxylate. EC 2.2.1.9
7. 2-succinyl-6-hydroxy-2,4-cyclohexadiene-1-carboxylate synthase (rxn11703): 2-Succinyl-5-enolpyruvyl-6-hydroxy-3-cyclohexene-1-carboxylate => Pyruvate + SHCHC. EC 4.2.99.20
8. (1R,6R)-6-hydroxy-2-succinylcyclohexa-2,4-diene-1-carboxylate hydrolyase (2-succinylbenzoate-forming) (rxn02832): SHCHC => H2O + Succinylbenzoate. EC 4.2.1.113
9. O-Succinylbenzoate:CoA ligase (AMP-forming) (rxn02831): ATP + CoA + Succinylbenzoate <=> PPi + AMP + Succinylbenzoyl-CoA. EC 6.2.1.26; dG'0 -3.2 +/- 1.6 kcal/mol (dGPredictor)
10. 4-(2-carboxyphenyl)-4-oxobutanoyl-CoA dehydratase (cyclizing) (rxn05024): H+ + Succinylbenzoyl-CoA => H2O + 1,4-Dihydroxy-2-naphthoyl-CoA. EC 4.1.3.36
11. 1,4-dihydroxy-2-naphthoyl-CoA hydrolase (rxn05023): H2O + 1,4-Dihydroxy-2-naphthoyl-CoA => CoA + H+ + 1-4-Dihydroxy-2-naphthoate. EC 3.1.2.28; dG'0 -6.9 +/- 0.4 kcal/mol (eQuilibrator)

Classes: Menaquinol Biosynthesis; Quinol and Quinone Biosynthesis; Cofactor, Prosthetic Group, Electron Carrier, and Vitamin Biosynthesis

Contains: 2-carboxy-1,4-naphthoquinol biosynthesis; dodecaprenyl diphosphate biosynthesis; menaquinol-12 biosynthesis